Radiosensitivity MiRNA signature validated by the TCGA database for head and neck squamous cell carcinomas
A radiosensitivity MiRNA signature validated by the TCGA database for head and neck squamous cell carcinomas. Ning Liu, et al. Oncotarget. 2015 Oct 27;6(33):34649-34657. PMC4741479, F4

String pathway analysis of the proteins regulated by the identified miRNA fingerprint links elevated expression of the 5 miRNAs with cell survival, cell cycle, and DNA damage pathways.

Text mining of the figure suggests these Homo sapiens genes: SMC1A, ATM, CDK4, CCND1, CDK6, SP1, MDM2, MYB, FLT1, TP53, VEGFA, MCL1, BCL2, KDR, CDKN1A, CD40LG, WT1, DNMT3A, PDCD4, DNMT3B
